# HCFC1 mutation
KEGG variant 3054v1, Homo sapiens
Type: Loss of function
Gene: HCFC1  host cell factor 1 isoform 2

Variations
- mutations; OmimVar: 300019

Networks
- Epigenetic regulation by Polycomb complexes (nt06523)
- Cobalamin transport and metabolism (nt06538)

Diseases
- X-linked intellectual developmental disorder (H00480)
- Methylmalonic acidemia and hyperhomocysteinemia, cblX type (H02222)

References
- Huang L et al. A noncoding, regulatory mutation implicates HCFC1 in nonsyndromic intellectual disability. Am J Hum Genet 91:694-702 (2012) doi:10.1016/j.ajhg.2012.08.011
- Yu HC et al. An X-linked cobalamin disorder caused by mutations in transcriptional coregulator HCFC1. Am J Hum Genet 93:506-14 (2013) doi:10.1016/j.ajhg.2013.07.022
